Curated chemical-gene interactions, Comparative Toxicogenomics Database
Organism: Homo sapiens

The compound results in increased expression of protein:
- FASLG (PMID 16419169)

Interactions in context:
- the compound inhibits the reaction [celastrol results in increased expression of BAX protein] (PMID 27374097)
- the compound inhibits the reaction [celastrol results in increased cleavage of CASP3 protein] (PMID 27374097)
- the compound inhibits the reaction [celastrol results in increased cleavage of CASP9 protein] (PMID 27374097)
- the compound inhibits the reaction [teriflunomide results in increased expression of GYPA protein] (PMID 12181422)
- the compound inhibits the reaction [Adenosine results in decreased expression of MYC protein] (PMID 9808420)
- Adenosine inhibits the reaction [SLC28A1 protein results in increased uptake of the compound] (PMID 9124315)
- Cytarabine inhibits the reaction [SLC28A1 protein results in increased transport of the compound] (PMID 10772724)
- Cytidine inhibits the reaction [SLC28A1 protein results in increased uptake of the compound] (PMID 9124315)
- Gemcitabine inhibits the reaction [SLC28A1 protein results in increased transport of the compound] (PMID 10772724)
- Lamivudine inhibits the reaction [SLC28A1 protein results in increased transport of the compound] (PMID 10772724)
- SLC28A1 protein results in increased transport of the compound (PMID 10772724)
- SLC28A1 protein results in increased uptake of the compound (PMID 9124315)
- Sodium affects the reaction [SLC28A1 protein results in increased uptake of the compound] (PMID 9124315)
- Thymidine inhibits the reaction [SLC28A1 protein results in increased uptake of the compound] (PMID 9124315)
- Zidovudine inhibits the reaction [SLC28A1 protein results in increased uptake of the compound] (PMID 9124315)
- SLC28A2 protein results in increased transport of the compound (PMID 10087507)
- 4-nitrobenzylthioinosine inhibits the reaction [[SLC29A1 protein co-treated with SLC29A2 protein] results in increased uptake of the compound] (PMID 10366666)
- 4-nitrobenzylthioinosine inhibits the reaction [SLC29A1 protein results in increased uptake of the compound] (PMID 9353301, 9396714)
- Dilazep inhibits the reaction [SLC29A1 protein results in increased uptake of the compound] (PMID 9353301, 9396714)
- Dipyridamole inhibits the reaction [SLC29A1 protein results in increased uptake of the compound] (PMID 9353301, 9396714)
- Dipyridamole promotes the reaction [4-nitrobenzylthioinosine inhibits the reaction [[SLC29A1 protein co-treated with SLC29A2 protein] results in increased uptake of the compound]] (PMID 10366666)
- Lidoflazine inhibits the reaction [SLC29A1 protein results in increased uptake of the compound] (PMID 9396714)
- [SLC29A1 protein co-treated with SLC29A2 protein] results in increased uptake of the compound (PMID 10366666)
- SLC29A1 protein results in increased uptake of the compound (PMID 10366666, 18381442, 9353301)
- SLC29A2 protein results in increased uptake of the compound (PMID 10366666, 9396714)
- the compound inhibits the reaction [celastrol results in increased expression of TP53 protein] (PMID 27374097)

Effects on cell and tissue processes:
- the compound inhibits the reaction [Adenosine results in increased apoptotic DNA fragmentation], in HL-60 Cells (PMID 9808420)
- the compound inhibits the reaction [Adenosine results in increased apoptotic process], in HL-60 Cells (PMID 9808420)
- the compound inhibits the reaction [celastrol results in increased apoptotic process], in HL-60 Cells (PMID 27374097)
- the compound results in increased apoptotic process, in Hep G2 Cells (PMID 16419169)
- [the compound co-treated with Orotic Acid] inhibits the reaction [[Leflunomide affects ATP metabolic process] which results in decreased abundance of Adenosine Triphosphate], in Liver, Cell Line (PMID 33460737)
- [Pyruvic Acid co-treated with the compound co-treated with Ethidium] results in decreased cellular respiration, in U937 Cells (PMID 37659621)
- [Ethidium co-treated with the compound] inhibits the reaction [Particulate Matter results in increased cellular response to DNA damage stimulus], in Caco-2 Cells (PMID 21658250)
- the compound affects import across plasma membrane, in Placenta, Cell Line, Tumor (PMID 36801311)
- [the compound affects import across plasma membrane] which results in decreased uptake of entecavir, in Placenta, Cell Line, Tumor (PMID 36801311)
- [bisphenol F affects metabolic process] which affects the abundance of the compound, in Colon (PMID 34774955)
- [[Polystyrenes results in increased abundance of Microplastics] which affects metabolic process] which results in decreased abundance of the compound, in Liver, Epithelial Cells, Cell Line, Transformed (PMID 38065500)
- [Ethidium co-treated with the compound] results in decreased mitochondrial DNA replication, in Caco-2 Cells, Mitochondria (PMID 21658250)
- [Ethidium co-treated with the compound] results in decreased mitochondrion, in Caco-2 Cells, Mitochondria (PMID 21658250)
- [[Cadmium Chloride results in increased abundance of Cadmium] which affects nucleoside metabolic process] which results in decreased abundance of the compound, in Adipocytes, Cells, Cultured (PMID 35301059)
- [Ethidium co-treated with the compound] inhibits the reaction [[Particulate Matter affects reactive oxygen species metabolic process] which results in increased abundance of Reactive Oxygen Species], in Caco-2 Cells, Mitochondria (PMID 21658250)
- [Pyruvic Acid co-treated with the compound co-treated with Ethidium] inhibits the reaction [[arsenite affects reactive oxygen species metabolic process] which results in increased abundance of Superoxides], in U937 Cells, Mitochondria (PMID 37659621)
- [Pyruvic Acid co-treated with the compound co-treated with Ethidium] inhibits the reaction [Rotenone inhibits the reaction [[arsenite affects reactive oxygen species metabolic process] which results in increased abundance of Reactive Oxygen Species]], in U937 Cells (PMID 37659621)
- [epigallocatechin gallate affects regulation of cellular metabolic process] which results in decreased abundance of the compound, in HT29 Cells (PMID 32512070)
- [Methotrexate affects ribonucleoside metabolic process] which results in increased abundance of the compound, in Lymphocytes, Cell Line, Tumor (PMID 36531023)
- [[Air Pollutants results in increased abundance of [Particulate Matter co-treated with Nitrogen Dioxide]] which affects uridine metabolic process] which affects the abundance of the compound, in Serum (PMID 35091019)
- [ortho-topolin riboside affects uridine metabolic process] which results in decreased abundance of the compound, in Lung, Cell Line, Tumor (PMID 35066937, 38325522)
- [ortho-topolin riboside affects uridine metabolic process] which results in decreased abundance of the compound, in Lung, Cell Line (PMID 35066937)
- [ortho-topolin riboside affects uridine metabolic process] which results in decreased abundance of the compound, in A549 Cells (PMID 35066937, 38325522)
- [[Palmitic Acid co-treated with Arsenic] affects uridine metabolic process] which results in decreased abundance of the compound, in Hep G2 Cells (PMID 33736254)
- [[Plasticizers co-treated with Cosmetics co-treated with Flame Retardants co-treated with perfluorooctanoic acid co-treated with Phytoestrogens] affects uridine metabolic process] which affects the abundance of the compound, in MCF-7 Cells (PMID 33325755)
- [sodium arsenite affects uridine metabolic process] which results in decreased abundance of the compound, in Hep G2 Cells (PMID 38734222)

Compound: Uridine (MeSH D014529)
